Anthocyanidin-3-O-D-glucoside (cpd12430) in ModelSEED biochemistry

formula C21H18O10R2, charge 0, mass 432.0; SMILES *c1cc(-c2[o+]c3cc(O)cc([O-])c3cc2O[C@@H]2O[C@H](CO)[C@@H](O)[C@H](O)[C@H]2O)cc(*)c1O

Synonyms: Anthocyanidin-3-O-beta-D-glucoside

KEGG C03940

Formed in:
- UDP-glucose + Anthocyanidin <=> UDP + H+ + Anthocyanidin-3-O-D-glucoside (rxn06487, EC 2.4.1.115)
Consumed in:
- H+ + Malonyl-CoA + Anthocyanidin-3-O-D-glucoside <=> CoA + Anthocyanidin 3-O-(6-O-malonyl-beta-D-glucoside) (rxn07220, EC 2.3.1.171)